Possible Homo sapiens genes, matched automatically to the figure's text: PALM, FAS, ADO

Caption: Value-added products derived from fatty acids and derivatives, which can be synthesized by yeast cell factories with tuned fatty acid profiles. The simplified metabolic pathway for fatty acid synthesis and major terminal enzymes are depicted. ACC, Acetyl-CoA carboxylase; FAS, fatty acid synthase; TE, thioesterase; WS, wax ester synthase; FAR, fatty acid reductase; CAR, carboxylic acid reductase; ADH, alcohol dehydrogenase; ADO, aldehyde deformylating oxidase; DC, decarboxylase; D, desaturase; E, elongase; AT acyltransferase; FAOH, fatty alcohols
Paper: Engineering yeast for tailored fatty acid profiles. Simon Kobalter, et al. Appl Microbiol Biotechnol. 2025 Apr 22;109(1). PMC12014800, F2
Pathway figure: Value-added products derived from fatty acids and derivatives, which can be synthesized by yeast cell factories with tuned fatty acid profiles
